Organism: Homo sapiens
Source: CORUM
Cell line: 293T cells; SW480 cells
Purification: coimmunoprecipitation; pull down
Reference: PMID 19112177

Subunits (3):
- RBX1 (ring-box 1): E3 ubiquitin-protein ligase RBX1
- HINT1 (histidine triad nucleotide binding protein 1): Adenosine 5'-monophosphoramidase HINT1
- CDC34 (cell division cycle 34, ubiquitin conjugating enzyme): Ubiquitin-conjugating enzyme E2 R1

Complex: HINT1-UBC3-RBX1 complex
HINT1 inhibits the ubiquitylation of p27 by binding to the SCF (SKP2) ubiquitin ligase complex and interfering with recruitment of the E2 enzyme CDC34/Ubc3 by Rbx1/Roc1 (PMID:19112177).
